beta-D-Mannosylphosphodecaprenol + 1,6-alpha-D-Mannosyloligosaccharide <=> Decaprenol phosphate + 1,6-alpha-D-Mannosyl-1,6-alpha-D-mannosyloligosaccharide
KEGG reaction R06046

[Equation]
beta-D-Mannosylphosphodecaprenol + 1,6-alpha-D-Mannosyloligosaccharide <=> Decaprenol phosphate + 1,6-alpha-D-Mannosyl-1,6-alpha-D-mannosyloligosaccharide

[Compounds]
  Decaprenol phosphate (C02970, C50H83O4P)
  beta-D-Mannosylphosphodecaprenol (C04150, C56H93O9P)
  1,6-alpha-D-Mannosyloligosaccharide (C04276)
  1,6-alpha-D-Mannosyl-1,6-alpha-D-mannosyloligosaccharide (C04772)

[Substrate-product pairs]
  Decaprenol phosphate / beta-D-Mannosylphosphodecaprenol (RC00005)
  1,6-alpha-D-Mannosyloligosaccharide / 1,6-alpha-D-Mannosyl-1,6-alpha-D-mannosyloligosaccharide (RC00059)

[Enzymes]
  beta-mannosylphosphodecaprenol---mannooligosaccharide 6-mannosyltransferase (EC 2.4.1.199)

[Comment]
  Same as: R06074
